Text mining of the figure suggests these Homo sapiens genes: ACSL4, STEAP3, LPCAT3, GPX4, MAFG, DHODH, LCN2, STAT3, IRF1, RELA, DPP4, JAK2, GLS2, ALOX12, TNF

Caption: The main mechanisms and signaling pathways of ferroptosis. Specifically, the core mechanism involves accumulation of iron ions, and initiation and amplification of lipid peroxidation, as well as key regulatory pathways such as system Xc− and GPX4. Associated signaling pathways include Nrf2 pathway. Nrf2 inhibits ferroptosis by upregulating the expression of GPX4 and SLC7A11 and inhibiting lipid peroxidation. NF-κB is activated by Toll-like receptor ligands, TNF, IL-1, and other stimuli. IκBα binds to NF-κB dimers and inhibits NF-κB activity under resting conditions. These signaling molecules bind to the corresponding receptors and mediate phosphorylation and subsequent degradation of IκBα. Released NF-κB dimers are transported to the nucleus and regulate transcription of target genes. On the one hand, NF-κB could decrease the transcription of antioxidant molecules such as GPX4, NQO1, and HMOX1, indicating the role of NF-κB pathway in oxidative stress. On the other hand, LIFR deletion enhanced IκBα ubiquitinated degradation and positively regulated NF-κB activation, which in turn promoted LCN2 secretion and sequestrated extracellular iron. In JAK–STAT, IFN-γ promotes ferroptosis by downregulating SLC7A11 and inhibiting system Xc− through the JAK–STAT1–IRF1 axis. IL-6 upregulates hepcidin through the JAK–STAT1 axis, which can promote ferroptosis by maintaining the process outside the iron ion membrane in the cell. In addition, the JAK–STAT pathway can also suppress ferroptosis by upregulating antioxidant genes, such as GPX4, depending on the cell type and environment. On the one hand, P53 can further promote the upregulation of ALOX15 and promote ferroptosis by promoting the expression of GLS2, PTGS2, and STAT1, or can indirectly activate the function of ALOX12 by inhibiting the transcription of SLC7A11, resulting in ALOX12-dependent ferroptosis after reactive oxygen species stress. On the other hand, P53 can also inhibit the generation of lipid reactive oxygen species in cells by competitively binding DPP4 to NOX1. Meanwhile, the P53–DPP4 complex promotes the expression of SLC7A11 and CDKN1A and inhibits ferroptosis. Abbreviations: TFR, transferrin receptor; KEAP1, Kelch-like ECH-associated protein 1; NRF2, nuclear factor erythroid 2-related factor 2; GSSG, glutathione disulfide; ARE, antioxidant response element,; LPCAT3, lysophosphatidylcholine acyltransferase 3; DHODH, dihydroorotate dehydrogenase; PLOOH, phospholipid hydroperoxide; CDKN1A, cyclin-dependent kinase inhibitor 1A; NOX1, NADPH oxidase 1; DPP4, dipeptidyl peptidase-4; GLS2, glutaminase-2; IL-1R, interleukin-1 receptor; TNFR, tumor necrosis factor receptor; TNF-α, tumor necrosis factor alpha; GPX4, glutathione peroxidase 4; NQO1, NAD(P)H quinone oxidoreductase 1
Paper: Redefining cell death: ferroptosis as a game-changer in ophthalmology. Yuan Wei, et al. Front Immunol. 2025 Nov 28;16(NA). PMC12698487, F1
Pathway figure: Main mechanisms and signaling pathways of ferroptosis
